Pathway: AMP biosynthesis via salvage pathway
Organism: Laribacter hongkongensis (strain HLHK9)

Class: Purine metabolism

Sub-pathway: AMP from ADP
Step 1 of 1: Adenylate kinase, gene adk (LHK_01105), UniProt C1D6J0, EC 2.7.4.3
  AMP + ATP = 2 ADP [RHEA:12973]
  Location: Cytoplasm
  Function: Catalyzes the reversible transfer of the terminal phosphate group between ATP and AMP. Plays an important role in cellular energy homeostasis and in adenine nucleotide metabolism.
  Evidence for the pathway: by sequence model
